TMED7
Organism: Homo sapiens
Identifier: Q9Y3B3
Protein name: Transmembrane emp24 domain-containing protein 7

Regulation collected from pathway and interaction resources:
hsa-miR-222-3p targets the mRNA of TMED7 [miRTarBase; PMID 20018759, 21226887]
hsa-miR-148a targets the mRNA of TMED7 [miRTarBase; PMID 21552422]
hsa-miR-181b-5p targets the mRNA of TMED7 [miRTarBase; PMID 22446332]
hsa-miR-221 targets the mRNA of TMED7 [miRTarBase; PMID 21226887]
hsa-miR-24-3p targets the mRNA of TMED7 [miRTarBase; PMID 19748357]
hsa-miR-451a targets the mRNA of TMED7 [miRTarBase; PMID 20816946]
Binding partners, no direction known: TIRAP [HINT, InnateDB; PMID 12721283, 14517278]; TLR4 [HINT, InnateDB; PMID 14517278, 14519765]; TMED7 [HINT, InnateDB; PMID 12237308, 14519765, 19412184]

Intercellular roles and location: cell surface, intracellular, plasma membrane transmembrane, transmembrane, transmembrane predicted